GRX3 (SGD:S000002505)
GO-CAM causal activity model. Organism: Saccharomyces cerevisiae S288C.

Annotated activities:
- GRX3 has RNA polymerase II-specific DNA-binding transcription factor binding; input AFT1 [physical interaction: PMID 23045394]
- GRX3 has disulfide oxidoreductase activity [mutant phenotype: PMID 10567543]
- GRX3 has iron-sulfur cluster binding [direct assay: PMID 31493153]
- GRX3 acts in actin cytoskeleton organization [mutant phenotype: PMID 20889785]
- GRX3 acts in intracellular iron ion homeostasis [genetic interaction: PMID 17074835]
- GRX3 acts in negative regulation of transcription regulatory region DNA binding [mutant phenotype: PMID 23045394]
Other statements:
- GRX3 (located in cytosol) [direct assay: PMID 18281282]
- GRX3 (located in nucleus) [direct assay: PMID 15456753]